Relations of Homo sapiens IL17RE in Comparative Toxicogenomics Database, through Pathway Commons
This database curates links between chemicals and genes. Its gene-to-gene pairs are inferred by rule, often only because both genes are linked to the same chemical, so the cited papers may not show a direct effect.

IL17RE has its expression controlled by TGFB1 [PMID 30165855].
IL17RE has its state changed by SLC10A1 [PMID 27129696, 32209977].
IL17RE is affected by 17beta-estradiol [PMID 30165855]; CGP 52608 [PMID 28238834]; aristolochic acid A [PMID 33212167]; benzo[a]pyrene [PMID 27901495, 32234424]; cisplatin [PMID 27392435]; clothianidin [PMID 29044138]; dexamethasone [PMID 25047013]; ethylparaben [PMID 37690743]; fluorescein 5-isothiocyanate; niclosamide [PMID 36318118]; paracetamol [PMID 22230336, 29067470, 33387578]; sodium arsenite [PMID 29319823]; triclosan [PMID 30510588]; urethane [PMID 28818685].
IL17RE is in a complex with RORA.